Possible Homo sapiens genes, matched automatically to the figure's text: UGCG, CERK, GBA2, GBA1, SGMS2, SGMS1, SMPD2, SMPD1, SMPD3, SMPD4, SMPD5, KDSR, CERS1, CERS6, CERS5, CERS3, CERS2, CERS4, SGPP2, SGPP1, DEGS1, DEGS2, ASAH1, ASAH2, ACER1, ACER3, ACER2, SGPL1
Possible Mus musculus genes, matched automatically to the figure's text: Ugcg, Cerk, Gba2, Gba1, Spt, Sgms2, Sgms1, Smpd2, Smpd1, Smpd3, Smpd4, Smpd5, Kdsr, Cers1, Cers6, Cers5, Cers3, Cers2, Cers4, Sgpp2, Sgpp1, Degs1, Degs2, Asah1, Asah2, Acer1, Acer3, Acer2, Sphk1, Sgpl1

Caption: Sphingolipid pathway and the fates of ceramide. Drugs that have been involved in clinical trials on glioma patients (listed in ) are in blue boxes. Pre-clinical drugs are listed in red or green boxes, depending on their status as inhibitors or activators. Additional research translating preclinical drugs may result in novel clinical trials on glioma patients and other cancer types. SPT, serine palmitoyl-CoA transferase; KDSR, keto-dihydrosphingosine reductase; CerS, ceramide synthase; DEGS, dihydroceramide desaturase; SGMS, sphingomyelin synthase; SMPD, sphingomyelinase; CERK, ceramide kinase; C1PP, ceramide 1-phosphate phosphatase; UGCG, UDP-glucose ceramide glucosyltransferase; GBA, glucocerebrosidase; ASAH/ACER, ceramidase; SPHK, sphingosine kinase; SGPP, sphingosine phosphate phosphatase; SGPL, sphingosine phosphate lyase.
Paper: Targeting the Sphingolipid Rheostat in Gliomas. Faris Zaibaq, et al. Int J Mol Sci. 2022 Aug;23(16):9255. PMC9408832, F3
Pathway figure: Targeting the Sphingolipid Rheostat in Gliomas
